Ortholog: TBC1 domain family member 12
KEGG ortholog K24795
Symbol: TBC1D12

Functional classification:
KEGG Orthology (KO) > Brite Hierarchies > Protein families: genetic information processing > Membrane trafficking
Membrane trafficking > Protein recycling > Rab GTPases and associated proteins > Rab11 associated proteins

Genes in model organisms:
Homo sapiens (human): TBC1D12
Mus musculus (house mouse): Tbc1d12
Rattus norvegicus (rat): Tbc1d12
Danio rerio (zebrafish): tbc1d12b, 110439026

Cross-references:
GO: 0005096 0017137

References:
Oguchi ME et al. TBC1D12 is a novel Rab11-binding protein that modulates neurite outgrowth of PC12 cells. PLoS One 12:e0174883 (2017) PMID:28384198
